A pathway in Homo sapiens.

Steps of the pathway (the order is not curated; it follows the arrows of the diagram):
1. Fatty acyl CoA [extracellular region] => Triacylglycerol TAG [extracellular region]
2. Triacylglycerol TAG [extracellular region] => Diacylglycerol [extracellular region]
3. Triacylglycerol TAG [extracellular region] => Fatty acid [extracellular region]
4. Diacylglycerol [extracellular region] => Monoacylglycerol MAG [extracellular region] + Fatty acid [extracellular region]
5. Monoacylglycerol MAG [extracellular region] -> Glycerol [extracellular region]
6. Glycerol [extracellular region] => glycerol-3- phosphate
7. glycerol-3- phosphate => Lysophosphatic acid [extracellular region]
8. glycerol-3- phosphate => Dihydroxy acetone phosphate [extracellular region]
9. glycerol-3- phosphate => glycerol-3- phosphate
10. glycerol-3- phosphate -> glycerol-3- phosphate (dashed line)
11. Lysophosphatic acid [extracellular region] => Phosphatidic acid [extracellular region]
12. Phosphatidic acid [extracellular region] => Diacylglycerol [extracellular region]
13. Dihydroxy acetone phosphate [extracellular region] => Glyceraldehyde-3- phosphate [extracellular region] + Fructose-1,6-biphosphate [extracellular region]
14. Dihydroxy acetone phosphate [extracellular region] => glycerol-3- phosphate
15. Glyceraldehyde-3- phosphate [extracellular region] => Dihydroxy acetone phosphate [extracellular region] + Fructose-1,6-biphosphate [extracellular region]
16. Glyceraldehyde-3- phosphate [extracellular region] => Glyceraldehyde-3- phosphate [extracellular region]
17. Glyceraldehyde-3- phosphate [extracellular region] => 1,3-Biphosphoglyceric [extracellular region]
18. 1,3-Biphosphoglyceric [extracellular region] => Glyceraldehyde-3- phosphate [extracellular region]
19. 1,3-Biphosphoglyceric [extracellular region] => 3-phosphoglycerate [extracellular region]
20. 3-phosphoglycerate [extracellular region] => 1,3-Biphosphoglyceric [extracellular region]
21. 3-phosphoglycerate [extracellular region] => 2-Phosphoglycerate [extracellular region]
22. 2-Phosphoglycerate [extracellular region] => 3-phosphoglycerate [extracellular region]
23. 2-Phosphoglycerate [extracellular region] => Phosphoenolpyruvaat [extracellular region]
24. Phosphoenolpyruvaat [extracellular region] => 2-Phosphoglycerate [extracellular region]
25. Phosphoenolpyruvaat [extracellular region] => Pyruvic acid [extracellular region]
26. Pyruvic acid [extracellular region] => Phosphoenolpyruvaat [extracellular region]
27. Pyruvic acid [extracellular region] -> Pyruvic acid [extracellular region] (dashed line)
28. Pyruvic acid [extracellular region] is linked to Pyruvic acid [extracellular region]
29. Pyruvic acid [extracellular region] -> Acetyl Coenzyme A [extracellular region]
30. Acetyl Coenzyme A [extracellular region] -> Citric acid [extracellular region]
31. Citric acid [extracellular region] => Isocitric acid [extracellular region]
32. Isocitric acid [extracellular region] => Glyoxylic acid [extracellular region] + Succinic acid [extracellular region]
33. Isocitric acid [extracellular region] => 2-Oxoglutaric acid [extracellular region]
34. Glyoxylic acid [extracellular region] => Malic acid [extracellular region]
35. Malic acid [extracellular region] => Oxaloacetic acid [extracellular region]
36. Oxaloacetic acid [extracellular region] => Aspartic acid [extracellular region] + 2-Oxo acid [extracellular region] + α-Amino acid
37. Oxaloacetic acid [extracellular region] -> Citric acid [extracellular region]
38. 2-Oxoglutaric acid [extracellular region] => Succinyl-CoA [extracellular region]
39. Succinyl-CoA [extracellular region] => Succinic acid [extracellular region]
40. Succinic acid [extracellular region] => Fumaric acid [extracellular region]
41. Fumaric acid [extracellular region] is linked to Fumaric acid [extracellular region]
42. Fumaric acid [extracellular region] => Malic acid [extracellular region]
43. glycerol-3- phosphate -> Dihydroxy acetone phosphate [extracellular region]
44. Dihydroxy acetone phosphate [extracellular region] -> Dihydroxy acetone phosphate [extracellular region] (dashed line)
45. Fatty acid [extracellular region] is linked to Palmitic acid [extracellular region]
46. Palmitic acid [extracellular region] => Palmitoyl-CoA [extracellular region]
47. Palmitoyl-CoA [extracellular region] => Palmitoyl carnitine [extracellular region]
48. Palmitoyl carnitine [extracellular region] => Palmitoyl-CoA [extracellular region]
49. Palmitoyl carnitine [extracellular region] -> Palmitoyl carnitine [extracellular region] (dashed line)
50. Palmitoyl carnitine [extracellular region] -> Palmitoyl-CoA [extracellular region]
51. Palmitoyl-CoA [extracellular region] => 2-trans-hexadecenoyl-CoA [extracellular region]
52. 2-trans-hexadecenoyl-CoA [extracellular region] => 3-hydroxy-CoA hexadecanoyl [extracellular region]
53. 3-hydroxy-CoA hexadecanoyl [extracellular region] => 3-oxo-palmitoyl-CoA [extracellular region]
54. 3-oxo-palmitoyl-CoA [extracellular region] + 3-oxo-tetradecanoyl-CoA [extracellular region] + Acetoacetyl-CoA [ketone bodies metabolism] + 3-oxo-decanoyl-CoA [extracellular region] + 3-oxo-hexanoyl-CoA [extracellular region] + 3-oxo-dodecanoyl-CoA [extracellular region] + 3-oxo-octanoyl-CoA [extracellular region] + Acetoacetyl-CoA [extracellular region] => Acetyl Coenzyme A [extracellular region] + Acetoacetyl-CoA [ketone bodies metabolism]
55. 3-oxo-hexanoyl-ACP [extracellular region] => 3-Hydroxy hexanoyl-ACP [extracellular region]
56. 3-Hydroxy hexanoyl-ACP [extracellular region] => 2-trans-hexanoyl-ACP [extracellular region]
57. 2-trans-hexanoyl-ACP [extracellular region] => Hexanoyl-ACP [extracellular region]
58. Hexanoyl-ACP [extracellular region] => 3-oxo-octanoyl-ACP [extracellular region]
59. 3-oxo-octanoyl-ACP [extracellular region] => 3-Hydroxy-octenoyl-ACP [extracellular region]
60. 3-Hydroxy-octenoyl-ACP [extracellular region] => 2-trans-octenoyl-ACP [extracellular region]
61. 2-trans-octenoyl-ACP [extracellular region] => Octanoyl-ACP [extracellular region]
62. Octanoyl-ACP [extracellular region] => 3-oxo-decanoyl-ACP [extracellular region]
63. 3-oxo-decanoyl-ACP [extracellular region] => 3-hydroxy-decanoyl-ACP [extracellular region]
64. 3-hydroxy-decanoyl-ACP [extracellular region] => 2-trans-decanoyl-ACP [extracellular region]
65. 2-trans-decanoyl-ACP [extracellular region] -> Decanoyl-ACP [extracellular region]
66. Decanoyl-ACP [extracellular region] => 3-oxo-dodecanoyl-ACP [extracellular region]
67. 3-oxo-dodecanoyl-ACP [extracellular region] => 3-hydroxy-dodecanoyl-ACP [extracellular region]
68. 3-hydroxy-dodecanoyl-ACP [extracellular region] => 2-trans-dodecanoyl-ACP [extracellular region]
69. 2-trans-dodecanoyl-ACP [extracellular region] -> Dodecanoyl-ACP [extracellular region]
70. Dodecanoyl-ACP [extracellular region] => 3-oxo-tetradecanoyl-ACP [extracellular region]
71. 3-oxo-tetradecanoyl-ACP [extracellular region] => 3-hydroxy-tetradecanoyl-ACP [extracellular region]
72. 3-hydroxy-tetradecanoyl-ACP [extracellular region] => 2-trans-tetradecanoyl-ACP [extracellular region]
73. 2-trans-tetradecanoyl-ACP [extracellular region] => Tetradecanoyl-ACP [extracellular region]
74. Oxaoacetic acid [extracellular region] => Aspartic acid [extracellular region] + 2-oxo acid + α-amino acid [extracellular region]
75. Oxaoacetic acid [extracellular region] => Malic acid [extracellular region]
76. Malic acid [extracellular region] is linked to Malic acid [extracellular region]
77. Oxaloacetic acid [extracellular region] => Phosphoenolpyruvaat [extracellular region]
78. Oxaloacetic acid [extracellular region] => Malic acid [extracellular region]
79. Citric acid [extracellular region] => Acetyl Coenzyme A [extracellular region]
80. Citric acid [extracellular region] => Oxaloacetic acid [extracellular region]
81. Acetyl Coenzyme A [extracellular region] => Acetyl-ACP [extracellular region]
82. Acetyl Coenzyme A [extracellular region] -> Malonyl-CoA [extracellular region]
83. Acetyl-ACP [extracellular region] => Acetoacetyl-ACP [extracellular region]
84. Acetoacetyl-ACP [extracellular region] => 2-hydroxy-butyryl-ACP [extracellular region]
85. 2-hydroxy-butyryl-ACP [extracellular region] is linked to 2-trans-butenoyl-ACP [extracellular region]
86. 2-trans-butenoyl-ACP [extracellular region] => Butyryl-ACP [extracellular region]
87. Malonyl-CoA [extracellular region] -> Malonyl ACP [extracellular region]
88. Malonyl ACP [extracellular region] => Acetoacetyl-ACP [extracellular region]
89. Malonyl ACP [extracellular region] => 3-Oxo-hexadecanoyl-ACP [extracellular region] + 3-oxo-dodecanoyl-ACP [extracellular region] + 3-oxo-octanoyl-ACP [extracellular region] + 3-oxo-hexanoyl-ACP [extracellular region] + 3-oxo-decanoyl-ACP [extracellular region] + 3-oxo-tetradecanoyl-ACP [extracellular region]
90. 3-Oxo-hexadecanoyl-ACP [extracellular region] => 3-Hydroxy-hexadecanoyl-ACP [extracellular region]
91. 3-Hydroxy-hexadecanoyl-ACP [extracellular region] => 2-trans-hexadecenoyl-ACP [extracellular region]
92. 2-trans-hexadecenoyl-ACP [extracellular region] => Palmitoyl-ACP [extracellular region]
93. Palmitoyl-ACP [extracellular region] => Palmitic acid [extracellular region]
94. Malic acid [extracellular region] => Pyruvic acid [extracellular region]
95. Tetradecanoyl-CoA [extracellular region] => 2-trans-tetradecanoyl-CoA [extracellular region]
96. 2-trans-tetradecanoyl-CoA [extracellular region] => 3-hydroxy-tetradecanoyl-CoA [extracellular region]
97. 3-hydroxy-tetradecanoyl-CoA [extracellular region] => 3-oxo-tetradecanoyl-CoA [extracellular region]
98. 3-oxo-tetradecanoyl-CoA [extracellular region] => Dodecanoyl-CoA [extracellular region]
99. Dodecanoyl-CoA [extracellular region] => 2-trans-dodecanoyl-CoA [extracellular region]
100. 2-trans-dodecanoyl-CoA [extracellular region] => 3-hydroxy-dodecanoyl-CoA [extracellular region]
101. 3-hydroxy-dodecanoyl-CoA [extracellular region] => 3-oxo-dodecanoyl-CoA [extracellular region]
102. 3-oxo-dodecanoyl-CoA [extracellular region] => Decanoyl-CoA [extracellular region]
103. Decanoyl-CoA [extracellular region] => 2-trans-decanoyl-CoA [extracellular region]
104. 2-trans-decanoyl-CoA [extracellular region] => 3-hydroxy-decanoyl-CoA [extracellular region]
105. 3-hydroxy-decanoyl-CoA [extracellular region] => 3-oxo-decanoyl-CoA [extracellular region]
106. 3-oxo-decanoyl-CoA [extracellular region] => Octanoyl-CoA [extracellular region]
107. Octanoyl-CoA [extracellular region] => 2-trans-octenoyl-CoA [extracellular region]
108. 2-trans-octenoyl-CoA [extracellular region] => 3-Hydroxy-octenoyl-CoA [extracellular region]
109. 3-Hydroxy-octenoyl-CoA [extracellular region] => 3-oxo-octanoyl-CoA [extracellular region]
110. 3-oxo-octanoyl-CoA [extracellular region] => Hexanoyl-CA [extracellular region]
111. Hexanoyl-CA [extracellular region] => 2-trans-hexanoyl-CoA [extracellular region]
112. 2-trans-hexanoyl-CoA [extracellular region] => 3-Hydroxy hexanoyl-CoA [extracellular region]
113. 3-Hydroxy hexanoyl-CoA [extracellular region] => 3-oxo-hexanoyl-CoA [extracellular region]
114. 3-oxo-hexanoyl-CoA [extracellular region] => Butyryl-CoA [extracellular region]
115. Butyryl-CoA [extracellular region] => 2-trans-butenoyl-CoA [extracellular region]
116. 2-trans-butenoyl-CoA [extracellular region] => 2-hydroxy-butyryl-CoA [extracellular region]
117. 2-hydroxy-butyryl-CoA [extracellular region] => Acetoacetyl-CoA [extracellular region]
118. Acetoacetyl-CoA [ketone bodies metabolism] => HMG-CoA [ketone bodies metabolism]
119. HMG-CoA [ketone bodies metabolism] => Acetoacetic acid [ketone bodies metabolism]
120. Acetoacetic acid [ketone bodies metabolism] -> 3-hydroxybutyric acid [ketone bodies metabolism]
121. Acetoacetic acid [ketone bodies metabolism] => Acetone [ketone bodies metabolism]
122. 3-hydroxybutyric acid [ketone bodies metabolism] -> Acetoacetic acid [ketone bodies metabolism]
123. Acetoacetic Acid [ketone bodies metabolism] + Succinyl-CoA [ketone bodies metabolism] -> Acetoacetyl-CoA [ketone bodies metabolism] + Succinic Acid [ketone bodies metabolism]
124. Glycogen [extracellular region] => UDP-glucose [extracellular region]
125. Glycogen [extracellular region] => Glucose-1- phosphate [extracellular region]
126. UDP-glucose [extracellular region] => Glycogen [extracellular region]
127. Glucose-1- phosphate [extracellular region] => UDP-glucose [extracellular region]
128. Glucose-1- phosphate [extracellular region] => Glucose-6-phosphatase [extracellular region]
129. Glucose-6-phosphatase [extracellular region] => Glucose [extracellular region]
130. Glucose-6-phosphatase [extracellular region] => 6-Phospho-glucone lactone [extracellular region]
131. Glucose-6-phosphatase [extracellular region] => Fructase-6-phosphate [extracellular region]
132. Glucose [extracellular region] => Glucose-6-phosphatase [extracellular region]
133. 6-Phospho-glucone lactone [extracellular region] => 6-phosphonic acid [extracellular region]
134. 6-phosphonic acid [extracellular region] => Ribulose 5-phosphate [extracellular region]
135. Ribulose 5-phosphate [extracellular region] => Xylulose 5-phosphate [extracellular region]
136. Ribulose 5-phosphate [extracellular region] => Ribose- 5-phosphate [extracellular region]
137. Xylulose 5-phosphate [extracellular region] => Sedoheptulose 7-phosphate [extracellular region]
138. Sedoheptulose 7-phosphate [extracellular region] => Xylulose 5-phosphate [extracellular region]
139. Sedoheptulose 7-phosphate [extracellular region] => Erythrose 4-phosphate [extracellular region]
140. Erythrose 4-phosphate [extracellular region] => Sedoheptulose 7-phosphate [extracellular region]
141. Ribose- 5-phosphate [extracellular region] => Glyceraldehyde 3-phosphate [extracellular region]
142. Glyceraldehyde 3-phosphate [extracellular region] => Ribose- 5-phosphate [extracellular region]
143. Glyceraldehyde 3-phosphate [extracellular region] => Fructase-6 -phosphate [extracellular region]
144. Glyceraldehyde 3-phosphate [extracellular region] is linked to Glyceraldehyde-3- phosphate [extracellular region]
145. Fructase-6 -phosphate [extracellular region] => Glyceraldehyde 3-phosphate [extracellular region]
146. Fructase-6-phosphate [extracellular region] => Glucose-6-phosphatase [extracellular region]
147. Fructase-6-phosphate [extracellular region] => Fructose-2,6-biphosphate [extracellular region]
148. Fructase-6-phosphate [extracellular region] => Fructose-1,6-biphosphate [extracellular region]
149. Fructase-6-phosphate [extracellular region] is linked to Fructase-6 -phosphate [extracellular region]
150. Fructose-2,6-biphosphate [extracellular region] => Fructase-6-phosphate [extracellular region]
151. Fructose-1,6-biphosphate [extracellular region] => Fructase-6-phosphate [extracellular region]
152. 2-Oxo acid [extracellular region] => α-Amino acid [extracellular region]
153. α-Amino acid [extracellular region] => 2-Oxo acid [extracellular region]
154. Pyruvic acid [extracellular region] => Alanine [extracellular region]
155. Alanine [extracellular region] => Pyruvic acid [extracellular region]
156. 2-Oxoglutaric [extracellular region] => Glutamic acid [extracellular region]
157. Glutamic acid [extracellular region] => 2-Oxoglutaric [extracellular region]
158. Oxaloacetic acid [extracellular region] => Aspartic acid [extracellular region]
159. Aspartic acid [extracellular region] => Oxaloacetic acid [extracellular region]
160. Oxaloacetic acid [extracellular region] -> Phosphoenolpyruvaat [extracellular region]
161. Oxaloacetic acid [extracellular region] is linked to Aspartic acid [extracellular region]
162. Aspartic acid [extracellular region] is linked to Oxaloacetic acid [extracellular region]
163. Aspartic acid [extracellular region] -> Aspartic acid [extracellular region] (dashed line)
164. Argininosuccinic [extracellular region] => Arginine [extracellular region] + Fumaric acid [extracellular region]
165. Arginine [extracellular region] => Urea [extracellular region]
166. Arginine [extracellular region] -> Ornithine [extracellular region]
167. Ornithine [extracellular region] + Carbonyl phosphate [extracellular region] -> Citrulline [extracellular region]
168. Citrulline [extracellular region] + Aspartic acid [extracellular region] => Argininosuccinic [extracellular region]
169. NH₃ [extracellular region] -> Carbonyl phosphate [extracellular region]
170. NH₃ [extracellular region] => Glutamic acid [extracellular region]
171. NH₃ [extracellular region] -> Glutamic acid [extracellular region] + Glutamine [extracellular region]
172. Glutamic acid [extracellular region] => NH₃ [extracellular region] + Glutamine [extracellular region]
173. Glutamic acid [extracellular region] => 2-Oxoglutaric acid [extracellular region]
174. 2-Oxoglutaric acid [extracellular region] => Glutamic acid [extracellular region]

Small molecules: Oxaloacetic acid, Pyruvic acid, Fructose-1,6-biphosphate, UDP-glucose, Carbonyl phosphate, 2-Phosphoglycerate, Glyceraldehyde 3-phosphate, 2-trans-hexadecenoyl-ACP, Malonyl-CoA, Glutamine, Glutamic acid, Malic acid, Alanine, Sedoheptulose 7-phosphate, Palmitoyl carnitine, α-Amino acid, Glycerol, Argininosuccinic, Lysophosphatic acid, 6-phosphonic acid, Diacylglycerol, glycerol-3- phosphate, Fructase-6-phosphate, 3-hydroxy-CoA hexadecanoyl, 3-Oxo-hexadecanoyl-ACP, 1,3-Biphosphoglyceric, Fatty acid, Xylulose 5-phosphate, 3-phosphoglycerate, Citrulline, Fructose-2,6-biphosphate, Succinic Acid, 3-Hydroxy-hexadecanoyl-ACP, Aspartic acid, Citric acid, Octanoyl-ACP, 3-oxo-palmitoyl-CoA, Malonyl ACP, Monoacylglycerol MAG, Glyceraldehyde-3- phosphate, 6-Phospho-glucone lactone, Urea, 2-Oxo acid, Erythrose 4-phosphate, NH₃, Fatty acyl CoA, 2-Oxoglutaric, Palmitoyl-CoA, Triacylglycerol TAG, Glucose, Ribulose 5-phosphate, Acetyl Coenzyme A, Palmitic acid, Phosphatidic acid, Palmitoyl-ACP, 2-oxo acid, Acetyl-ACP, Oxaoacetic acid, Glucose-6-phosphatase, 2-trans-hexadecenoyl-CoA, Glycogen, Phosphoenolpyruvaat, Dihydroxy acetone phosphate, Ribose- 5-phosphate, Acetoacetyl-CoA, Arginine, Glucose-1- phosphate, α-amino acid, Fructase-6 -phosphate, Tetradecanoyl-ACP, 2-trans-tetradecanoyl-ACP, 3-hydroxy-tetradecanoyl-ACP, 3-oxo-tetradecanoyl-ACP, Dodecanoyl-ACP, 2-trans-dodecanoyl-ACP, 3-hydroxy-dodecanoyl-ACP, 3-oxo-dodecanoyl-ACP, Decanoyl-ACP, 2-trans-decanoyl-ACP, 3-hydroxy-decanoyl-ACP, 3-oxo-decanoyl-ACP, 2-trans-octenoyl-ACP, 3-Hydroxy-octenoyl-ACP, 3-oxo-octanoyl-ACP, Hexanoyl-ACP, 2-trans-hexanoyl-ACP, 3-Hydroxy hexanoyl-ACP, 3-oxo-hexanoyl-ACP, Butyryl-ACP, 2-trans-butenoyl-ACP, 2-hydroxy-butyryl-ACP, Acetoacetyl-ACP, Tetradecanoyl-CoA, 2-trans-tetradecanoyl-CoA, 3-hydroxy-tetradecanoyl-CoA, 3-oxo-tetradecanoyl-CoA, Dodecanoyl-CoA, 2-trans-dodecanoyl-CoA, 3-hydroxy-dodecanoyl-CoA, 3-oxo-dodecanoyl-CoA, Decanoyl-CoA, 2-trans-decanoyl-CoA, 3-hydroxy-decanoyl-CoA, 3-oxo-decanoyl-CoA, Octanoyl-CoA, 2-trans-octenoyl-CoA, 3-Hydroxy-octenoyl-CoA, 3-oxo-octanoyl-CoA, Hexanoyl-CA, 2-trans-hexanoyl-CoA, 3-Hydroxy hexanoyl-CoA, 3-oxo-hexanoyl-CoA, Butyryl-CoA, 2-trans-butenoyl-CoA, 2-hydroxy-butyryl-CoA, Acetoacetic Acid, Succinyl-CoA, HMG-CoA, Acetoacetic acid, Acetone, 3-hydroxybutyric acid, Isocitric acid, 2-Oxoglutaric acid, Succinic acid, Fumaric acid, Glyoxylic acid, Ornithine

This is the pathway: Metabolism overview
Organism: Homo sapiens. WikiPathways WP3602.
Classified as: classic metabolic pathway

High level overview of human metabolism, including fatty acid biosynthesis, beta-oxidation, ketone metabolism, citric acid cycle, urea cycle, transamination, and glycogen metabolism.

Diagram labels: Glycogen metabolism; Glycolysis Gluconeogenesis; Pentose Phosphates Pathway; Acyl glycerol metabolism; Transaminations; Fatty acid biosynthesis; β-Oxidation; Citric acid cycle; Urea cycle; Ketone bodies metabolism